MNXR150395: N-linked-glycopeptide-(N-acetyl-beta-D-glucosaminyl)-L-asparagine amidohydrolase

Reaction: N-acetyl-beta-D-glucosaminylamine (MNXM3313) + Peptide L-aspartate (MNXM740267) = 4-N-(N-Acetyl-D-glucosaminyl)-protein (MNXM730896) + H2O (WATER)
Mass and charge balanced.
Compounds:
- N-acetyl-beta-D-glucosaminylamine (MNXM3313; chebi:15947), C8H16N2O5, charge 0, SMILES CC(=O)N[C@@H]1[C@@H](O)[C@H](O)[C@@H](CO)O[C@H]1N
- Peptide L-aspartate (MNXM740267; keggC:C02871), C5H6N2O4*2, charge 0, SMILES [*]NC(=O)[C@H](CC(=O)O)NC([*])=O
- 4-N-(N-Acetyl-D-glucosaminyl)-protein (MNXM730896; keggC:C04375), C13H20N4O8*2, charge 0, SMILES [*]NC(=O)[C@H](CC(=O)N[C@@H]1O[C@H](CO)[C@@H](O)[C@H](O)[C@H]1NC(C)=O)NC([*])=O
- H2O (WATER; mnx:WATER), H2O, charge 0, SMILES [H]O[H]
EC numbers: 3.5.1.52 (peptide-N(4)-(N-acetyl-beta-glucosaminyl)asparagine amidase)

The same reaction in each source database:
- KEGG R08707 (N-linked-glycopeptide-(N-acetyl-beta-D-glucosaminyl)-L-asparagine amidohydrolase): 4-N-(N-Acetyl-D-glucosaminyl)-protein + H2O <=> N-Acetyl-beta-D-glucosaminylamine + Peptide L-aspartate
